DNAJC3: pathway-derived functional interactions
Reactome functional interaction network. Organism: Homo sapiens.

- DNAJC3 acts on [activation] FAU, RPL10, RPL10A, RPL11, RPL12, RPL13, RPL13A, RPL14, RPL15, RPL17, RPL18, RPL18A, RPL19, RPL21, RPL22, RPL23, RPL23A, RPL24, RPL26, RPL27, RPL27A, RPL28, RPL29, RPL3, RPL30, RPL31, RPL32, RPL34, RPL35, RPL35A, RPL36, RPL36A, RPL37, RPL37A, RPL38, RPL39, RPL4, RPL41, RPL5, RPL6, RPL7, RPL7A, RPL8, RPL9, RPLP0, RPLP1, RPLP2, RPS10, RPS11, RPS12, RPS13, RPS14, RPS15, RPS15A, RPS16, RPS17, RPS18, RPS19, RPS2, RPS20, RPS21, RPS23, RPS24, RPS25, RPS26, RPS27, RPS27A, RPS28, RPS29, RPS3, RPS3A, RPS4X, RPS4Y1, RPS5, RPS6, RPS7, RPS8, RPS9, RPSA, UBA52.
- DNAJC3 acts on and is acted on by [activation, catalysis, same complex, shared input] FAM20C.
- DNAJC3 inhibits (-) and is acted on by [activation, inhibition, same complex, shared input] EIF2AK2.
- DNAJC3 inhibits (-) and is acted on by [activation, inhibition] ILF3, PRKRA.
- DNAJC3 is acted on by [activation] FAM20A.
- DNAJC3 is functionally linked, without direction, to [same reaction] ADAR, CENPS, CENPX, DUS2, FAAP100, FAAP20, FAAP24, FANCA, FANCB, FANCC, FANCE, FANCF, FANCG, FANCL, FANCM, GRSF1, HSPA1B, HSPA8, NCK1, NPM1, SPHK1, STAT1, STAT3, TARBP2.